Type: synthetic organic, approved drug

Targets:
Janus kinase 1 [JAK1] (inhibitor, inhibition, non-selective; pIC50 8.6; human; PMID 32511913)
Janus kinase 1 [JAK1] (inhibitor, inhibition; pKi 8.7; human; PMID 25387665)
Janus kinase 2 [JAK2] (inhibitor, inhibition, non-selective; pIC50 8.6; human; PMID 32511913)
Janus kinase 2 [JAK2] (inhibitor, inhibition; pKi 8.8; human; PMID 25387665)
Janus kinase 3 [JAK3] (inhibitor, inhibition, non-selective; pIC50 7.9; human; PMID 32511913)
Janus kinase 3 [JAK3] (inhibitor, inhibition; pKi 8.3; human; PMID 25387665)
tyrosine kinase 2 [TYK2] (inhibitor, inhibition; pKi 7.8; human; PMID 25387665)
tyrosine kinase 2 [TYK2] (inhibitor, inhibition, non-selective; pIC50 7.2; human; PMID 32511913)

Ligand: delgocitinib